# ACO1 (aconitase 1)

Organism: Homo sapiens
Source: PhosphoSitePlus regulatory sites

Modified sites with a known effect (2):
- S138 phosphorylation: DFNRRADsLQKNQDL | domain Aconitase | function: protein degradation; molecular association, regulation; enzymatic activity, inhibited | process: cell growth, induced | other binding: RNA (induced) | note: maintain cell  viability | PMID 12972614; 16424901; 19269970; 28768766
- S711 phosphorylation: REFNSYGsRRGNDAV | domain Aconitase_C | function: activity, inhibited | PMID 15636585

Protein type: Carbohydrate Metabolism - citrate (TCA) cycle; Carbohydrate Metabolism - glyoxylate and dicarboxylate; EC 4.2.1.3; Endoplasmic reticulum; Lyase; RNA-binding; Translation
UniProt: P21399
